Type: synthetic organic

Targets:
aurora kinase A [AURKA] (inhibitor, inhibition; pIC50 9.4; human)
aurora kinase B [AURKB] (inhibitor, inhibition; pIC50 6.8; human)

Ligand: VIC 1911